T cell-associated tissues and T cell activation by RANKL-RANK-OPG
Regulation of T cell-associated tissues and T cell activation by RANKL-RANK-OPG. Matthew C. Walsh, et al. J Bone Miner Metab. ;39(1):54-63. PMC8670018, F1

RANKL-RANK-OPG function in the thymus. Embryonic medullary thymic epithelial cell (mTEC) precursors require TRAF6-dependent RANKL-RANK-mediated activation of the non-canonical NF-κB pathway to induce expression of the mTEC transcription factor autoimmune regulator (AIRE). During embryogenesis, RANKL-expressing CD3−CD4+IL-7Rα+ lymphoid tissue inducer (LTi) cells and invariant Vγ5 TCR-expressing dendritic epidermal T cell (DETC) progenitors control early formation of AIRE+ mTECs. In the postnatal/adult thymus, double negative (DN) thymocytes acquire a CD4+CD8+ double positive (DP) phenotype in the thymic cortex, interact with cortical thymic epithelial cells (cTECs) during positive selection and migrate to the thymic medulla as CD4+CD8− or CD4−CD8+ single-positive (SP) thymocytes. In the postnatal/adult thymic medulla, mTEC AIRE is induced by RANKL, as well as the other TNFSF member CD40L and LTαβ, expressed by TCRαβ high CD4+ SP thymocytes. RANKL is expressed at lower levels by CD8+ SP thymocytes, and RANKL-expressing invariant NKT cells also contribute to AIRE+ mTEC differentiation. mTECs negatively regulate RANKL-mediated AIRE induction via expression and secretion of the inhibitor OPG. Negative selective of SP thymocytes is determined by presentation, through MHC-TCR interactions, of peripheral self-antigens (Ag) and tissue-restricted antigens (TRAs) by mTECs and DCs. TRA presentation requires promiscuous gene expression by AIRE+ mTECs and subsequent DCs cross-presentation of mTEC-expressed TRAs. SP thymocytes that experience high-affinity TCR interactions with peripheral self-antigen or TRAs are either negatively selected via apoptosis or induced to become regulatory T cells (Tregs)

Possible Homo sapiens genes, matched automatically to the figure's text: TRAF6, AIRE, CD40, LTBR, CD4, LTA
